Pathway: ectoine biosynthesis
Organism: Bordetella bronchiseptica (strain ATCC BAA-588 / NCTC 13252 / RB50) (Alcaligenes bronchisepticus)

Class: Amine and polyamine biosynthesis

Sub-pathway: L-ectoine from L-aspartate 4-semialdehyde
Step 1 of 3: Diaminobutyrate--2-oxoglutarate transaminase, gene ectB (BB3219), UniProt Q7WHI8, EC 2.6.1.76
  L-2,4-diaminobutanoate + 2-oxoglutarate = L-aspartate 4-semialdehyde + L-glutamate [RHEA:11160]
  Cofactors: pyridoxal 5'-phosphate
  Function: Catalyzes reversively the conversion of L-aspartate beta-semialdehyde (ASA) to L-2,4-diaminobutyrate (DABA) by transamination with L-glutamate.
Step 2 of 3: L-2,4-diaminobutyric acid acetyltransferase, gene ectA (BB3220), UniProt Q7WHI7, EC 2.3.1.178
  L-2,4-diaminobutanoate + acetyl-CoA = (2S)-4-acetamido-2-aminobutanoate + CoA + H(+) [RHEA:16901]
  Function: Catalyzes the acetylation of L-2,4-diaminobutyrate (DABA) to gamma-N-acetyl-alpha,gamma-diaminobutyric acid (ADABA) with acetyl coenzyme A.
Step 3 of 3: L-ectoine synthase, gene ectC (BB3218), UniProt Q7WHI9, EC 4.2.1.108
  (2S)-4-acetamido-2-aminobutanoate = L-ectoine + H2O [RHEA:17281]
  Evidence for the pathway: by sequence model
